MNXR169357: reaction in the MetaNetX namespace

Reaction: 2 oxidized [2Fe-2S]-[ferredoxin] + (5R,6S)-5,6-epoxi-beta-cryptoxanthin + H2O = 2 reduced [2Fe-2S]-[ferredoxin] + beta-cryptoxanthin + O2
Not balanced or not checked.
Compounds:
- oxidized [2Fe-2S]-[ferredoxin] (MNXM1089881; rheaG:10000)
- (5R,6S)-5,6-epoxi-beta-cryptoxanthin (MNXM163040; chebi:91143), C40H56O2, charge 0, SMILES CC1=C(/C=C/C(C)=C/C=C/C(C)=C/C=C/C=C(C)/C=C/C=C(C)/C=C/[C@@]23O[C@]2(C)C[C@@H](O)CC3(C)C)C(C)(C)CCC1
- H2O (WATER; mnx:WATER), H2O, charge 0, SMILES [H]O[H]
- reduced [2Fe-2S]-[ferredoxin] (MNXM1089882; rheaG:10001)
- beta-cryptoxanthin (MNXM729605; chebi:10362), C40H56O, charge 0, SMILES CC1=C(/C=C/C(C)=C/C=C/C(C)=C/C=C/C=C(C)/C=C/C=C(C)/C=C/C2=C(C)C[C@@H](O)CC2(C)C)C(C)(C)CCC1
- O2 (MNXM735438; chebi:15379), O2, charge 0, SMILES O=O

The same reaction in each source database:
- Rhea 49316: beta-cryptoxanthin + 2 reduced [2Fe-2S]-[ferredoxin] + O2 + 2 H(+) = (5R,6S)-5,6-epoxi-beta-cryptoxanthin + 2 oxidized [2Fe-2S]-[ferredoxin] + H2O
